Regulon: FruR regulon
Organism: Streptococcus dysgalactiae subsp. equisimilis GGS_124
Source: RegPrecise 3
Regulator type: Transcription factor
Regulation mode: repressor
Size: 3 genes in 1 operons
Method: comparative genomics reconstruction; positions are relative to the first gene's start codon
Biological process: Fructose utilization
Effector: Fructose-6-phosphate
Regulator family: DeoR
Regulator locus tag: SDEG_0811
Regulog: FruR - Streptococcaceae

Regulated operons:
- fruR-fruB-fruA. Site: TGGAAGATTATGCTTGACTT at -106 (score 5.7). Genes: fruR (SDEG_0811): Fructose utilization transcriptional regulator FruR, DeoR family; fruB (SDEG_0812): 1-phosphofructokinase (EC 2.7.1.56); fruA (SDEG_0813): Fructose-specific PTS, EIIABC component (EC 2.7.1.69).
